1,2-naphthoquinone
Bos taurus, Comparative Toxicogenomics Database, MeSH C040756

1,2-naphthoquinone binds to protein:
- P4HB (PMID 22659010)
